diacerein
Mus musculus, Comparative Toxicogenomics Database, MeSH C025292

Interactions in context:
- diacerein inhibits the reaction [Letrozole results in decreased expression of AR mRNA] (PMID 37030623)
- diacerein inhibits the reaction [Letrozole results in decreased activity of CAT protein] (PMID 37030623)
- diacerein inhibits the reaction [Letrozole results in decreased expression of CYP11A1 mRNA] (PMID 37030623)
- diacerein inhibits the reaction [Letrozole results in increased expression of CYP17A1 mRNA] (PMID 37030623)
- diacerein inhibits the reaction [Letrozole results in decreased expression of CYP19A1 mRNA] (PMID 37030623)
- diacerein inhibits the reaction [Letrozole results in decreased expression of ESR1 mRNA] (PMID 37030623)
- diacerein inhibits the reaction [Letrozole results in decreased expression of FSHB protein] (PMID 37030623)
- diacerein inhibits the reaction [Letrozole results in decreased expression of FSHR mRNA] (PMID 37030623)
- diacerein inhibits the reaction [[sodium arsenite co-treated with 9,10-Dimethyl-1,2-benzanthracene co-treated with Tetradecanoylphorbol Acetate] results in increased expression of IL1A protein] (PMID 35364107)
- diacerein inhibits the reaction [sodium arsenite results in increased expression of IL1A protein] (PMID 35364107)
- diacerein inhibits the reaction [Letrozole results in increased expression of INS1 protein] (PMID 37030623)
- diacerein inhibits the reaction [Letrozole results in decreased expression of KITL mRNA] (PMID 37030623)
- diacerein inhibits the reaction [Letrozole results in increased expression of LHB protein] (PMID 37030623)
- diacerein inhibits the reaction [Letrozole results in decreased expression of LHR mRNA] (PMID 37030623)
- diacerein inhibits the reaction [Letrozole results in increased expression of VEGFA protein] (PMID 37030623)

Effects on cell and tissue processes:
- diacerein inhibits the reaction [[Letrozole affects cholesterol metabolic process] which results in increased abundance of Cholesterol], in Serum (PMID 37030623)
- diacerein inhibits the reaction [[Letrozole affects ovulation cycle process] which results in increased diestrus], in Ovary (PMID 37030623)
- diacerein inhibits the reaction [[Letrozole affects estrogen metabolic process] which results in decreased abundance of Estrogens], in Serum (PMID 37030623)
- diacerein results in decreased response to toxic substance, in Skin (PMID 35364107)
- [diacerein results in decreased response to toxic substance] results in decreased susceptibility to [9,10-Dimethyl-1,2-benzanthracene co-treated with Tetradecanoylphorbol Acetate], in Skin (PMID 35364107)
- diacerein inhibits the reaction [Letrozole results in decreased superoxide dismutase activity] (PMID 37030623)
- diacerein inhibits the reaction [[Letrozole affects testosterone biosynthetic process] which results in increased abundance of Testosterone], in Serum (PMID 37030623)
- diacerein inhibits the reaction [[Letrozole affects triglyceride metabolic process] which results in increased abundance of Triglycerides], in Serum (PMID 37030623)
